Endothelin/Gastrin releasing peptide
Organism: Homo sapiens
Source: HPMR, subsubclass

Members (8):
- BRS3, CCKAR, CCKBR, EDNRA, EDNRB, GPR37L1, GRPR, NMBR